ELAVL4 (Homo sapiens): relations recorded in Comparative Toxicogenomics Database
Gene-to-gene relations here were derived automatically, often by joining two papers through a shared chemical. They need not mean that one gene acts on the other.

ELAVL4 has its expression controlled by BMP4 [PMID 34480604]; EGF [PMID 34480604]; FGF1 [PMID 34480604]; FGF2 [PMID 34480604]; FGF9 [PMID 34480604]; HGF [PMID 34480604]; INHBA [PMID 34480604]; WNT3A [PMID 34480604].
ELAVL4 is affected by 3',5'-cyclic UMP; 4,4'-sulfonyldiphenol [PMID 31601247]; CGP 52608 [PMID 28238834]; CHIR 99021 [PMID 34480604]; L-ascorbic acid [PMID 34480604]; L-ascorbic acid 2-phosphate [PMID 34480604]; N-methyl-4-phenylpyridinium [PMID 24810058]; U0126 [PMID 12710931]; XAV939 [PMID 34480604]; aflatoxin B1 [PMID 27153756]; all-trans-retinoic acid [PMID 23724009]; arotinoid acid [PMID 34480604]; atrazine [PMID 22378314]; benzo[a]pyrene [PMID 27901495]; bis(2-ethylhexyl) phthalate [PMID 31163220]; cortisol [PMID 34480604]; sodium arsenite [PMID 28589171, 29301061]; valproic acid [PMID 15901671, 23179753, 25192806, 25979313, 27188386].
ELAVL4 is in a complex with RORA.